curcumin degradation

Organisms with evidence: Escherichia coli str. K-12 substr. MG1655
Source: MetaCyc

Identifier: PWY0-1527
Synonyms: curcumin metabolism
Pathway class: Secondary Metabolite Degradation
Expected taxonomic range: Bacteria

Reaction steps:
1. curcumin + NADPH + H+ => dihydrocurcumin + NADP+ (RXN0-6676)
   enzyme: NADPH-dependent curcumin reductase [Escherichia coli], encoded by curA (b1449); inhibited by Cu2+, phenylmethanesulfonyl fluoride, p-chloromercuribenzoate, iodoacetate, Cd2+, diisopropyl fluorophosphate, Ag+, Fe2+, 5,5'-dithio-bis-2-nitrobenzoate, Hg2+, N-ethylmaleimide; located in cytosol
2. dihydrocurcumin + NADPH + H+ => tetrahydrocurcumin + NADP+ (RXN0-6677)
   enzyme: NADPH-dependent dihydrocurcumin reductase [Escherichia coli], encoded by curA (b1449); located in cytosol

Genes (1): curA
